MNXR148286: beta-fructofuranosidase

Reaction: D-fructose + Manninotriose = stachyose + H2O
Not balanced or not checked.
Compounds:
- D-fructose (MNXM1363862; chebi:37721), C6H12O6, charge 0, SMILES OC[C@H]1OC(O)(CO)[C@@H](O)[C@@H]1O
- Manninotriose (MNXM738829; keggG:G00501)
- stachyose (MNXM729340; chebi:17164), C24H42O21, charge 0, SMILES OC[C@H]1O[C@H](OC[C@H]2O[C@H](OC[C@H]3O[C@H](O[C@]4(CO)O[C@H](CO)[C@@H](O)[C@@H]4O)[C@H](O)[C@@H](O)[C@@H]3O)[C@H](O)[C@@H](O)[C@H]2O)[C@H](O)[C@@H](O)[C@H]1O
- H2O (WATER; mnx:WATER), H2O, charge 0, SMILES [H]O[H]
EC numbers: 3.2.1.26 (beta-fructofuranosidase)

The same reaction in each source database:
- KEGG R06101: Stachyose + H2O <=> Manninotriose + D-Fructose
